MNXR155373: Efflux of cerivastatin-M1 into bile

Reaction: H(+) [side 1] + ADP [side 1] + Cerivastatin-M1 [side 2] + phosphate [side 1] = ATP [side 1] + Cerivastatin-M1 [side 1] + H2O [side 1]
Mass and charge balanced. Transport between compartments.
Compounds:
- H(+) (MNXM1; mnx:PROTON), H, charge 1, SMILES [H+]
- ADP (MNXM40333; chebi:456216), C10H12N5O10P2, charge -3, SMILES NC1=NC=NC2=C1N=CN2[C@@H]1O[C@H](COP(=O)([O-])OP(=O)([O-])[O-])[C@@H](O)[C@H]1O
- Cerivastatin-M1 (MNXM744666; biggM:crvsm1), C24H29FNNaO5, charge 0, SMILES CC(C)C1=NC(C(C)C)=C(/C=C/C(O)CC(O)C(=O)O[Na])C(C2=CC=C(F)C=C2)=C1CO
- phosphate (MNXM9; chebi:43474), HO4P, charge -2, SMILES [H]OP(=O)([O-])[O-]
- ATP (MNXM3; chebi:30616), C10H12N5O13P3, charge -4, SMILES NC1=NC=NC2=C1N=CN2[C@@H]1O[C@H](COP(=O)([O-])OP(=O)([O-])OP(=O)([O-])[O-])[C@@H](O)[C@H]1O
- H2O (WATER; mnx:WATER), H2O, charge 0, SMILES [H]O[H]

The same reaction in each source database:
- BiGG CRVSM1teb (Efflux of cerivastatin-M1 into bile): ADP C10H12N5O10P2 [cytosol] + H+ [cytosol] + Phosphate [cytosol] + Cerivastatin-M1 [extracellular] = ATP C10H12N5O13P3 [cytosol] + H2O H2O [cytosol] + Cerivastatin-M1 [cytosol]
